Reaction: CTP (MNXM1103718) + FMNH2 (MNXM1107623) + 2 H(+) (MNXM1) = FMN (MNXM1364147) + dCTP (MNXM360) + H2O (WATER)
Mass and charge balanced.
Compounds:
- CTP (MNXM1103718; chebi:37563), C9H12N3O14P3, charge -4, SMILES NC1=NC(=O)N([C@@H]2O[C@H](COP(=O)([O-])OP(=O)([O-])OP(=O)([O-])[O-])[C@@H](O)[C@H]2O)C=C1
- FMNH2 (MNXM1107623; chebi:57618), C17H21N4O9P, charge -2, SMILES CC1=C(C)C=C2C(=C1)NC1=C(NC(=O)NC1=O)N2C[C@H](O)[C@H](O)[C@H](O)COP(=O)([O-])[O-]
- H(+) (MNXM1; mnx:PROTON), H, charge 1, SMILES [H+]
- FMN (MNXM1364147; chebi:17621), C17H21N4O9P, charge 0, SMILES CC1=C(C)C=C2C(=C1)N=C1C(=O)NC(=O)N=C1N2C[C@H](O)[C@H](O)[C@H](O)COP(=O)(O)O
- dCTP (MNXM360; chebi:61481), C9H12N3O13P3, charge -4, SMILES NC1=NC(=O)N([C@H]2C[C@H](O)[C@@H](COP(=O)([O-])OP(=O)([O-])OP(=O)([O-])[O-])O2)C=C1
- H2O (WATER; mnx:WATER), H2O, charge 0, SMILES [H]O[H]

The same reaction in each source database:
- BiGG: DCTP C9H12N3O13P3 + FMN C17H19N4O9P + H2O H2O = CTP C9H12N3O14P3 + Reduced FMN

Names: RNTR3 2

Source identifiers: BiGG RNTR3_2
MetaNetX MNXR162603
